X-linked atrophic macular degeneration
KEGG disease H03005
Category: Nervous system disease

X-linked atrophic macular degeneration is a severe peripheral retinal degeneration leading to global blindness. It has been reported that affected males had primarily macular atrophy causing progressive loss of visual acuity with minimal peripheral visual impairment. It has been identified that a nonsense mutation in RPGR causes this disease. RPGR encodes a protein crucial for the transport of visual signal proteins between the photoreceptor inner and outer segments.

## Genes
  RPGR (retinitis pigmentosa GTPase regulator)

## Classification
  Human diseases in ICD-11 classification > 09 Diseases of the visual system > Disorders of the eyeball posterior segment > Disorders of the retina > 9B78  Certain specified retinal disorders

## Cross-references
  ICD-11: 9B78.3Y
  OMIM: 300834

## References
  Ayyagari R et al. X-linked recessive atrophic macular degeneration from RPGR mutation. Genomics 80:166-71 (2002) doi:10.1006/geno.2002.6815
